TCA cycle (Krebs cycle)
Arabidopsis thaliana pathway, WikiPathways WP2624
Classified as: citric acid cycle pathway

This pathway describes TCA cycle (Krebs Cycle) reactions in A. thaliana mitochondria.The metabolic links with the Glycolysis and Glutamate Biosynthesis are indicated. Protein identifiers for A. thaliana are from UNIPROT. The pathway is inspired from information drawn for Plant Physiology (Taiz and Zeiger) Third Edition and KEGG Pathways.

Interactions (the order is not curated; it follows the arrows of the diagram):
1. [Glycolysis] leads to pyruvate [mitochondria] (dashed line)
2. [Glycolysis] leads to malate [mitochondria] (dashed line)
3. pyruvate [mitochondria] + CoA [mitochondria] + NAD+ [mitochondria] is converted to Acetyl-CoA [mitochondria] + CO₂ [mitochondria] + NADH [mitochondria] (catalysed by (pyruvate dehydrogenase alpha-1 (E1 ALPHA), pyruvate dehydrogenase alpha-2 (IAR4), pyruvate dehydrogenase beta-1 (MAB1)))
4. malate [mitochondria] + NAD+ [mitochondria] is converted to pyruvate [mitochondria] + NADH [mitochondria] + CO₂ [mitochondria] (catalysed by (malic enzyme 2 (NAD-ME2), malic enzyme 1 (NAD-ME1)))
5. malate [mitochondria] + NAD+ [mitochondria] is converted to oxaloacetate [mitochondria] + NADH [mitochondria] (catalysed by malate dehydrogenase 2 (mMDH2) [mitochondria])
6. oxaloacetate [mitochondria] + Acetyl-CoA [mitochondria] + H₂O [mitochondria] is converted to citrate [mitochondria] + CoA [mitochondria] (catalysed by (citrate synthase 5 (CSY5), citrate synthase 4 (ATCS)))
7. citrate [mitochondria] is converted to isocitrate [mitochondria] (catalysed by aconitase 2 (ACO3) [mitochondria])
8. isocitrate [mitochondria] leads to isocitrate (dashed line)
9. isocitrate [mitochondria] + NAD+ [mitochondria] is converted to 2-oxoglutarate [mitochondria] + NADH [mitochondria] + CO₂ [mitochondria] (catalysed by (isocitrate dehydrogenase 1 (IDH1), isocitrate dehydrogenase 2 (IDH2), isocitrate dehydrogenase 3 (IDH-III), isocitrate dehydrogenase 4 (IDH-IV), isocitrate dehydrogenase 5 (IDH-V), isocitrate dehydrogenase 6 (IDH-VI)))
10. isocitrate + NADP+ is converted to 2-oxoglutarate + NADPH + CO₂ (catalysed by isocitrate dehydrogenase (cICDH))
11. 2-oxoglutarate leads to 2-oxoglutarate [mitochondria] (dashed line)
12. 2-oxoglutarate [mitochondria] + CoA [mitochondria] + NAD+ [mitochondria] is converted to Succinyl-CoA [mitochondria] + CO₂ [mitochondria] + NADH [mitochondria] (catalysed by 2-oxoglutarate dehydrogenase (AT5G65750) [mitochondria])
13. 2-oxoglutarate [mitochondria] leads to [Glutamate Biosynthesis] [mitochondria] (dashed line)
14. Succinyl-CoA [mitochondria] + H₂O [mitochondria] + Pi [mitochondria] + ADP [mitochondria] is converted to succinate [mitochondria] + ATP [mitochondria] + CoA [mitochondria] (catalysed by (succinyl-CoA synthetase alpha-1 (AT5G08300), succinyl-CoA synthetase alpha-2 (AT5G23250), succinyl-CoA synthetase beta (AT2G20420)))
15. succinate [mitochondria] + FAD+ [mitochondria] is converted to fumarate [mitochondria] + FADH2 [mitochondria] (catalysed by (succinate dehydrogenase FeS 1 (SDH2-1), succinate dehydrogenase FeS 2 (SDH2-2), succinate dehydrogenase FeS 3 (SDH2-3), succinate dehydrogenase 1 (SDH1-1), succinate dehydrogenase 2 (SDH1-2)))
16. fumarate [mitochondria] is converted to malate [mitochondria] (also taking part, side not shown in the drawing: H₂O [mitochondria]; catalysed by fumarase (FUM1) [mitochondria])

Also drawn, without a connecting line: malate dehydrogenase 1 (mMDH1) [mitochondria]; 2-oxoglutarate dehydrogenase (AT3G55410) [mitochondria]

Genes and proteins (30): IDH1, NAD-ME2, mMDH2, E1 ALPHA, AT5G08300, FUM1, AT5G65750, CSY5, SDH2-1, ACO3, cICDH, NAD-ME1, IAR4, MAB1, mMDH1, ATCS, ACO1, ACO2, IDH2, IDH-III, IDH-IV, IDH-V, IDH-VI, AT3G55410, AT5G23250, AT2G20420, SDH2-2, SDH2-3, SDH1-1, SDH1-2

Metabolites: CoA (KEGG Compound C00010), Succinyl-CoA (HMDB0001022), citrate (KEGG Compound C00158), Pi, FAD+ (HMDB0001248), succinate (KEGG Compound C00042), Acetyl-CoA (HMDB0001206), fumarate (KEGG Compound C00122), FADH2 (HMDB0001197), 2-oxoglutarate (KEGG Compound C00026), isocitrate (KEGG Compound C00311), H₂O (CHEBI:15377), oxaloacetate (KEGG Compound C00036), pyruvate (CHEBI:15361), CO₂ (HMDB0001967), NAD+ (HMDB0000902), NADH (HMDB0001487), H₂O (HMDB0002111), ATP (HMDB0000538), ADP (KEGG Compound C00008), malate (KEGG Compound C00149), NADP+ (HMDB0000902), NADPH (HMDB0001487)

Linked pathways: Glycolysis; Glutamate Biosynthesis
Diagram labels: Mitochondrion